Pathway: riboflavin biosynthesis
Organism: Xanthomonas campestris pv. campestris (strain B100)

Class: Cofactor biosynthesis

Sub-pathway: riboflavin from 2-hydroxy-3-oxobutyl phosphate and 5-amino-6-(D-ribitylamino)uracil
Step 1 of 2: 6,7-dimethyl-8-ribityllumazine synthase, gene ribH (xcc-b100_3658), UniProt B0RVD2, EC 2.5.1.78
  (2S)-2-hydroxy-3-oxobutyl phosphate + 5-amino-6-(D-ribitylamino)uracil = 6,7-dimethyl-8-(1-D-ribityl)lumazine + phosphate + 2 H2O + H(+) [RHEA:26152]
  Function: Catalyzes the formation of 6,7-dimethyl-8-ribityllumazine by condensation of 5-amino-6-(D-ribitylamino)uracil with 3,4-dihydroxy-2-butanone 4-phosphate. This is the penultimate step in the biosynthesis of riboflavin.
  Evidence for the pathway: by sequence model
